The Endoplasmic Reticulum Surface Retrieval Pathway (ER-SURF) Family (TC 3.A.30)
============================================================

Transporter Classification Database family. Class 3: Primary Active Transporters; subclass 3.A: P-P-bond-hydrolysis-driven transporters. 1 transport systems.

3.A.30.1.1  The ER surface retrieval pathway (ER-SURF) complex (Hansen et al. 2018). Djp1, ER chaparone protein (P40564) Ema17 of 142 aas and 2 TMSs (Q40538) Ema19 of 161 aas and 4 TMSs (Q12155) Ema35 of 316 aas and an uncertain umber of TMSs (P25606) Arl1/TGN, Arf-like protein (GTPase) of 183 aas (P38116) Age2/TGN, Arf-GAP (GTPase) of 298 aas (P40529) TIM50 (see TC# 3.A.8.1.1) Aim32 of 311 aas (Q04689)
Example: ER-SURF of Saccharomyces cerevisiae [Other proteins may be involved.]
Substrates: protein
Proteins: YIL029C (P40538) - Uncharacterized protein YIL029C - Saccharomyces cerevisiae (strain ATCC 204508 / S288c) (Baker's yeast) - 2 TMS; DJP1 (P40564) - DnaJ-like protein 1 - Saccharomyces cerevisiae (strain ATCC 204508 / S288c) (Baker's yeast) - 1 TMS; EMA19 (Q12155) - Efficient mitochondria targeting-associated protein 19 - Saccharomyces cerevisiae (strain ATCC 204508 / S288c) (Baker's yeast) - 4 TMS - Endoplasmic reticulum membrane / Multi-pass membrane protein; YCR100C (P25606) - Uncharacterized protein YCR100C - Saccharomyces cerevisiae (strain ATCC 204508 / S288c) (Baker's yeast); AIM32 (Q04689) - Altered inheritance of mitochondria protein 32 - Saccharomyces cerevisiae (strain ATCC 204508 / S288c) (Baker's yeast); ARL1 (P38116) - ADP-ribosylation factor-like protein 1 - Saccharomyces cerevisiae (strain ATCC 204508 / S288c) (Baker's yeast); AGE2 (P40529) - ADP-ribosylation factor GTPase-activating protein effector protein 2 - Saccharomyces cerevisiae (strain ATCC 204508 / S288c) (Baker's yeast) - Cytoplasm
Structures: 1MOZ